L-methionyl-L-valyl-Protein (cpd36566) in ModelSEED biochemistry

formula C10H20N2O2RS, charge 1; SMILES *C(=O)[C@@H](NC(=O)[C@@H]([NH3+])CCSC)C(C)C

Synonyms: Met-Val(1+) residue; N-terminal L-methionyl-L-valine residue; an N-terminal-L-methionyl-L-valyl-[protein]; methionylvalyl(1+) residue

MetaCyc L-methionyl-L-valyl-Protein; ChEBI 133403

Consumed in:
- H2O + L-methionyl-L-valyl-Protein <=> L-Methionine + N-terminal-L-valine (rxn40848, EC 3.4.11.18)
- Acetyl-CoA + L-methionyl-L-valyl-Protein <=> CoA + H+ (rxn45138)